Orexin and neuropeptides FF and QRFP bind to their respective receptors
Signed pathway graph from Reactome. Organism: Homo sapiens.

Orexin 1 receptor:Orexin A peptide is a complex of HCRTR1, HCRT
Orexin 2 receptor:Orexin B peptide is a complex of HCRT, HCRTR2
Neuropeptide receptor:Neuropeptide FF is a complex of NPFF, Neuropeptide FF receptor
QRFP receptor:QRFP is a complex of QRFPR, QRFP

Genes (6): HCRT, HCRTR1, HCRTR2, NPFF, QRFP, QRFPR